A compound

Properties:
- Formula: C43H73O6P
- Exact mass: 716.5145
- Mol weight: 717.01

Reactions:
- Geranylgeranyl diphosphate + 3-(O-Geranylgeranyl)-sn-glycerol 1-phosphate <=> Diphosphate + this compound (R04520, EC 2.5.1.42)
- CTP + this compound <=> Diphosphate + CDP-2,3-bis-(O-geranylgeranyl)-sn-glycerol (R08966, EC 2.7.7.67)
- 2,3-Bis-(O-phytanyl)-sn-glycerol 1-phosphate + 8 NAD+ <=> this compound + 8 NADH + 8 H+ (R10325, EC 1.3.1.101)
- 2,3-Bis-(O-phytanyl)-sn-glycerol 1-phosphate + 8 NADP+ <=> this compound + 8 NADPH + 8 H+ (R10326, EC 1.3.1.101)
- 2,3-Bis-(O-phytanyl)-sn-glycerol 1-phosphate + Acceptor <=> this compound + Reduced acceptor (R10331, EC 1.3.7.11)

Pathways:
- Glycerophospholipid metabolism (map00564)
- Biosynthesis of secondary metabolites (map01110)

This compound is 2,3-Bis-(O-geranylgeranyl)-sn-glycerol 1-phosphate.
KEGG compound C04638
Also called: 2,3-Bis-O-(geranylgeranyl)glycerol 1-phosphate; 2,3-Digeranylgeranyl sn-glycerol 1-phosphate

Cross-references:
- PubChem: 7227
- NIKKAJI: J1.283.068H
